NRL (neural retina leucine zipper)
Homo sapiens, CollecTRI2

Regulator class: DNA-binding transcription factor
Content: signed links from curated resources and from text mining of abstracts (ExTRI2); counts in brackets are statements of an increase or a decrease

Activated targets (17):
- PRPH2 (peripherin 2): ExTRI2 (2 up, 0 down); PMID 20447394, 26420485
- NR2E3 (nuclear receptor subfamily 2 group E member 3): ExTRI2, TRRUST, GEREDB (8 up, 1 down); PMID 18294621, 21813656, 37181651, 20551322, 26235913, 11694879, 15277507
- ROM1 (retinal outer segment membrane protein 1): ExTRI2; PMID 26420485
- RHO (rhodopsin): ExTRI2, TRRUST, TFactS, SIGNOR, GEREDB, NTNU Curated, DoRothEA_A (21 up, 6 down); PMID 15277472, 11477108, 12566383, 17653056, 24301678, 8552602, 22354990, 27977714 and 13 more
- PDE6B (phosphodiesterase 6B): ExTRI2, TRRUST (3 up, 0 down); PMID 12566383, 17141759, 18854042
- KCNV2 (potassium voltage-gated channel modifier subfamily V member 2): ExTRI2, NTNU Curated; PMID 24664678
- PDE6A (phosphodiesterase 6A): ExTRI2, GEREDB, NTNU Curated (6 up, 0 down); PMID 15001570
- RORB (RAR related orphan receptor B): ExTRI2; PMID 25296752
- TRPC1 (transient receptor potential cation channel subfamily C member 1): ExTRI2; PMID 22674725
- CRYZ (crystallin zeta): ExTRI2; PMID 9528779
- SMAD4 (SMAD family member 4): ExTRI2; PMID 15292180
- PPP2R5C (protein phosphatase 2 regulatory subunit B'gamma): ExTRI2 (2 up, 0 down); PMID 21078119, 22354990
- GSTK1 (glutathione S-transferase kappa 1): ExTRI2; PMID 8770536
- FRMPD1 (FERM and PDZ domain containing 1): ExTRI2 (3 up, 0 down); PMID 30445545
- BMP4 (bone morphogenetic protein 4): ExTRI2; PMID 15292180
- MEF2C (myocyte enhancer factor 2C): ExTRI2, NTNU Curated (4 up, 0 down); PMID 21849497, 21715356
- BAP1 (BRCA1 associated deubiquitinase 1): ExTRI2; PMID 11438531

Repressed targets (9):
- RPE65 (retinoid isomerohydrolase RPE65): ExTRI2; PMID 17251447
- PSMA5 (proteasome 20S subunit alpha 5): ExTRI2; PMID 9528779
- OPN1SW (opsin 1, short wave sensitive): ExTRI2 (0 up, 4 down); PMID 17242361, 16505381, 21849497, 34343570
- RLBP1 (retinaldehyde binding protein 1): ExTRI2; PMID 17251447
- GNAT1 (G protein subunit alpha transducin 1): ExTRI2; PMID 15914637
- RBP3 (retinol binding protein 3): TRRUST, SIGNOR (0 up, 4 down); PMID 15277472
- MERTK (MER proto-oncogene, tyrosine kinase): ExTRI2; PMID 21203345
- JUN (Jun proto-oncogene, AP-1 transcription factor subunit): ExTRI2; PMID 35776116
- JAM3 (junctional adhesion molecule 3): ExTRI2; PMID 17853450

Targets with no sign in the literature, given a positive sign by the database's default rules (8):
- NR1D1 (nuclear receptor subfamily 1 group D member 1): ExTRI2; PMID 21813656
- CRYAB (crystallin alpha B): ExTRI2; PMID 15522290
- THRB (thyroid hormone receptor beta): ExTRI2; PMID 17242361
- ESRRB (estrogen related receptor beta): ExTRI2; PMID 37181651
- LMAN1 (lectin, mannose binding 1): ExTRI2; PMID 24664723
- FSCN2 (fascin actin-bundling protein 2, retinal): ExTRI2, NTNU Curated; PMID 10783262
- BCL2L1 (BCL2 like 1): ExTRI2; PMID 29533784
- ABCA4 (ATP binding cassette subfamily A member 4): ExTRI2; PMID 35524799
